RHEA:45300: an N-(acyl)-sphingosylphosphocholine + H2O = an N-acyl-sphingoid base + phosphocholine + H(+)

Participants:
- an N-(acyl)-sphingosylphosphocholine [sphingomyelin]: CHEBI:64583; formula C9H19N2O6PR2, charge 0; SMILES [1*][C@@H](O)[C@H](COP(=O)([O-])OCC[N+](C)(C)C)NC([2*])=O
- H2O [water]: CHEBI:15377; formula H2O, charge 0; SMILES O
- an N-acyl-sphingoid base [N-acylsphingoid]: CHEBI:83273; formula C4H7NO3R2, charge 0; SMILES [1*][C@@H](O)[C@H](CO)NC([2*])=O
- phosphocholine [choline phosphate(1−)]: CHEBI:295975; formula C5H13NO4P, charge -1; SMILES C[N+](C)(C)CCOP(=O)([O-])[O-]
- H(+) [hydron]: CHEBI:15378; formula H, charge 1; SMILES [H+]
Reaction SMILES (left to right): [1*][C@@H](O)[C@H](COP(=O)([O-])OCC[N+](C)(C)C)NC([2*])=O.[H]O[H]>>[1*][C@@H](O)[C@H](CO)NC([2*])=O.C[N+](C)(C)CCOP(=O)([O-])[O-].[H+]
Status: approved, chemically balanced.
General form of 1 reaction(s):
- a sphingomyelin + H2O = phosphocholine + an N-acylsphing-4-enine + H(+) (RHEA:19253)

Enzymes curated in Swiss-Prot (8 proteins, 4 organisms):
- Homo sapiens (Human): SMPD2, Sphingomyelin phosphodiesterase 2 (O60906; physiological direction left-to-right; experimental; PMID:14741383); SMPD3, Sphingomyelin phosphodiesterase 3 (Q9NY59; physiological direction left-to-right; experimental; PMID:14741383)
- Caenorhabditis elegans: T27F6.6, Putative neutral sphingomyelinase (O45870; physiological direction left-to-right; curator inference); asm-3, Putative sphingomyelin phosphodiesterase asm-3 (Q9UAY4; physiological direction left-to-right; curator inference)
- Mus musculus (Mouse): Smpd2, Sphingomyelin phosphodiesterase 2 (O70572; physiological direction left-to-right; by similarity); Smpd3, Sphingomyelin phosphodiesterase 3 (Q9JJY3; physiological direction left-to-right; by similarity)
- Rattus norvegicus (Rat): Smpd3, Sphingomyelin phosphodiesterase 3 (O35049; physiological direction left-to-right; by similarity); Smpd2, Sphingomyelin phosphodiesterase 2 (Q9ET64; physiological direction left-to-right; by similarity)

Literature: PMID:10823942, PMID:14741383, PMID:12885774
